# alpha,alpha-Trehalose
KEGG compound C01083
Also called: alpha,alpha'-Trehalose; Trehalose

Properties
* Formula: C12H22O11
* Exact mass: 342.1162
* Mol weight: 342.30

Reactions
* alpha,alpha-Trehalose + H2O <=> 2 D-Glucose (R00010, EC 3.2.1.28)
* Maltose <=> alpha,alpha-Trehalose (R01557, EC 5.4.99.16)
* alpha,alpha-Trehalose + Orthophosphate <=> D-Glucose + beta-D-Glucose 1-phosphate (R02727, EC 2.4.1.64)
* alpha,alpha'-Trehalose 6-phosphate + H2O <=> alpha,alpha-Trehalose + Orthophosphate (R02778, EC 3.1.3.12)
* alpha,alpha-Trehalose + Protein N(pi)-phospho-L-histidine <=> alpha,alpha'-Trehalose 6-phosphate + Protein histidine (R02780, EC 2.7.1.201)
* 2 alpha,alpha'-Trehalose 6-mycolate <=> alpha,alpha-Trehalose + alpha,alpha'-Trehalose 6,6'-bismycolate (R07248, EC 2.3.1.122)
* alpha,alpha-Trehalose + Orthophosphate <=> alpha-D-Glucose + D-Glucose 1-phosphate (R07265, EC 2.4.1.231)
* ADP-glucose + D-Glucose <=> alpha,alpha-Trehalose + ADP (R08946, EC 2.4.1.245)
* Starch <=> alpha,alpha-Trehalose (R09995)
* NDP-glucose + D-Glucose <=> alpha,alpha-Trehalose + NDP (R10525, EC 2.4.1.245)
* 3'-Phosphoadenylyl sulfate + alpha,alpha-Trehalose <=> Adenosine 3',5'-bisphosphate + 2-Sulfotrehalose (R10971, EC 2.8.2.37)
* 1-alpha-D-[(1->4)-alpha-D-Glucosyl](n-1)-alpha-D-glucopyranoside + H2O <=> alpha,alpha-Trehalose + Maltodextrin (R11256, EC 3.2.1.141)
* UDP-glucose + D-Glucose <=> alpha,alpha-Trehalose + UDP (R11306, EC 2.4.1.245)
* Long-chain acyl-CoA + alpha,alpha-Trehalose <=> 2-(Long-chain-fatty acyl)-trehalose + CoA (R12287, EC 2.3.1.279)
* Meromycoloyl-[acp] + Very-long-chain alpha-carboxyacyl-CoA + alpha,alpha-Trehalose <=> Trehalose mycolic-beta-ketoester + CoA + CO2 + Acyl-carrier protein (R13275)
* 2 Trehalose monomycolate <=> alpha,alpha-Trehalose + Trehalose dimycolate (R13277, EC 2.3.1.122)
* Trehalose monomycolate + AGP <=> alpha,alpha-Trehalose + mAGP (R13278, EC 2.3.1.-)
* Trehalose monomycolate + D-Glucose <=> alpha,alpha-Trehalose + Glucose monomycolate (R13280, EC 2.3.1.-)

Pathways
* Mycolic acid biosynthesis (map00074)
* Starch and sucrose metabolism (map00500)
* Metabolic pathways (map01100)
* Biosynthesis of secondary metabolites (map01110)
* ABC transporters (map02010)
* Phosphotransferase system (PTS) (map02060)

Modules
* Trehalose biosynthesis, D-glucose-1P => trehalose (M00565)
* Mycolic acid biosynthesis, meromycolic acid + alpha-carboxyacyl-CoA + trehalose => TMM => TDM/mAGP/GMM (M00887)

Classification
* Compounds with biological roles > Carbohydrates > Oligosaccharides > Disaccharides

Comment
* Same as: G00293

Cross-references
* CAS: 99-20-7
* PubChem: 4320
* ChEBI: 16551
* KNApSAcK: C00001152
* PDB-CCD: TRE[PDBj]
* J-GLOBAL: J4.965D
